Ligand: daidzein
Type: natural product

Targets:
- Estrogen-related receptor-α [ESRRA] (agonist; human; PMID 14638870)
- Estrogen-related receptor-β [ESRRB] (agonist; human; PMID 14638870)
- Estrogen-related receptor-γ [ESRRG] (agonist; human; PMID 14638870)
- TRPC5 [TRPC5] (activator, non-selective; human)